Hydroquinine
KEGG drug D08267
Also called: Dihydroquinine; Neostrata (TN)

Properties:
- Formula: C20H26N2O2
- Exact mass: 326.1994
- Mol weight: 326.43

Efficacy:
- Antimalarial, Demelanizing, Muscle relaxant

Classification:
- Anatomical Therapeutic Chemical (ATC) classification > M MUSCULO-SKELETAL SYSTEM > M09 OTHER DRUGS FOR DISORDERS OF THE MUSCULO-SKELETAL SYSTEM > M09A OTHER DRUGS FOR DISORDERS OF THE MUSCULO-SKELETAL SYSTEM > M09AA Quinine and derivatives > M09AA01 Hydroquinine

Comment:
- ATC code: M09AA01
- Chemical structure group: DG00788

Cross-references:
- CAS: 522-66-7
- PubChem: 96024954
- PDB-CCD: 0BR[PDBj]
- LigandBox: D08267
- NIKKAJI: J6.625G
